Relations of Homo sapiens G6PD in PhosphoSitePlus, through Pathway Commons

G6PD has its phosphorylation controlled by CSNK2A1 [PMID 37478541]; MAP3K14 [PMID 22424773, 23186163, 25159151, 25850435, 33398181]; PRKCD [PMID 20649491]; SRC [PMID 15951569, 16946300, 17360941, 18083107, 18180459, 19359662 and 21 more].